Ido2 (MGI:MGI:2142489)
Organism: Mus musculus
Type: Gene Ontology causal activity model

Annotated activities:
- Ido2 has indoleamine 2,3-dioxygenase activity [direct assay: PMID 17499941]
- Ido2 acts causally upstream of or within L-tryptophan catabolic process [direct assay: PMID 17499941]
Other statements:
- Ido2 (located in cytoplasm) [direct assay: PMID 17671174]